Organism: Homo sapiens
Source: Phospho.ELM

Substrates and sites (9):
- CRIP2 (cysteine rich protein 2): S104
- IRAG1 (inositol 1,4,5-triphosphate receptor associated 1): S689
- RGS2 (regulator of G protein signaling 2): S64; S46
- SF1 (splicing factor 1): S20
- HRH1 (histamine receptor H1): S398; S396
- FHOD1 (formin homology 2 domain containing 1): S1131
- LASP1 (LIM and SH3 protein 1): S146
- PDE5A (phosphodiesterase 5A): S102
- RAP1B (RAP1B, member of RAS oncogene family): S179

Kinase or kinase group: PKG1/cGK-I
